Mcm3ap: innate immunity interactions
Curated in InnateDB. Organism: Mus musculus.

JAK1 interacts with Mcm3ap (physical association). anti tag coimmunoprecipitation, fibroblast, kidney, PMID 19181385
JAK3 interacts with Mcm3ap (physical association). anti tag coimmunoprecipitation, fibroblast, kidney, PMID 19181385
Mcm3ap interacts with Jak1 (physical association). coimmunoprecipitation, germinal center B cell, lymphoma cell line, PMID 19181385
Mcm3ap interacts with Jak3 (physical association). coimmunoprecipitation, germinal center B cell, lymphoma cell line, PMID 19181385
PRMT5 interacts with Mcm3ap (physical association). tandem affinity purification, kidney cell line, PMID 19181385; anti tag coimmunoprecipitation, kidney cell line, PMID 19181385
Prmt5 interacts with Mcm3ap (physical association). coimmunoprecipitation, germinal center B cell, lymphoma cell line, PMID 19181385
WDR77 interacts with Mcm3ap (physical association). anti tag coimmunoprecipitation, fibroblast, kidney, PMID 19181385; tandem affinity purification, kidney cell line, PMID 19181385